tRNA sulfurtransferase (gene THII, UniProt Q5PFQ4, HMDBP12328); also called Sulfur carrier protein ThiS sulfurtransferase, Thiamine biosynthesis protein ThiI, tRNA 4-thiouridine synthase

Organism: Salmonella enterica subsp. enterica serovar Paratyphi A str. ATCC 9150
EC: 2.8.1.4
Specific function: Catalyzes the ATP-dependent transfer of a sulfur to tRNA to produce 4-thiouridine in position 8 of tRNAs, which functions as a near-UV photosensor. Also catalyzes the transfer of sulfur to the sulfur carrier protein ThiS, forming ThiS-thiocarboxylate. This is a step in the synthesis of thiazole, in the thiamine biosynthesis pathway. The sulfur is donated as persulfide by IscS.
Domains: ThiI (PF02568), THUMP (PF02926)

Associated metabolites:
4-Thiouridine

Pathways:
Biosynthesis of cofactors (map01240); Sulfur relay system (map04122); thiamine diphosphate biosynthesis; Thiamine metabolism (map00730)

Gene Ontology:
Biological process: tRNA thio-modification; thiamine diphosphate biosynthetic process; thiamine biosynthetic process; thiazole biosynthetic process
Cellular component: cytoplasm
Molecular function: ATP binding; tRNA binding; tRNA adenylyltransferase activity; sulfurtransferase activity

References:
PMID 15531882